# uncharacterized protein
KEGG ortholog K09384

Functional classification:
- KEGG Orthology (KO) > Not Included in Pathway or Brite > Poorly characterized > Function unknown

Genes in model organisms:
- Saccharomyces cerevisiae (budding yeast): YPL245W

Cross-references:
- COG: COG3410
